Automatic matches of the figure's words to Homo sapiens gene names (unchecked): KLK15

Caption: Schematic presentation of the biosynthetic pathway leading from (R)-reticuline to morphine in the opium poppy. Along the biosynthetic pathway from (R)-reticuline to morphine, salutaridine synthase catalyzes the first step, the C-C phenol-coupling of (R)-reticuline to salutaridine. The genes encoding the two subsequent enzymes, salutaridine reductase and salutaridinol acetyltransferase as well as the penultimate gene in the pathway encoding codeinone reductase have been characterized (, , ).
Paper: CYP719B1 Is Salutaridine Synthase, the C-C Phenol-coupling Enzyme of Morphine Biosynthesis in Opium Poppy. Andreas Gesell, et al. J Biol Chem. 2009 Sep 4;284(36):24432-24442. PMC2782036, F5
Pathway figure: Schematic presentation of the biosynthetic pathway leading from (R)-reticuline to morphine in the opium poppy
